Organism: Bos taurus
Type: enzyme
General function: Involved in nucleic acid binding

## Associated metabolites
trans-Aconitic acid

Protein: SFRS4 protein (gene SFRS4, UniProt A7MB38, BMDBP01755)